Complex: MON1-CCZ1B guanyl-nucleotide exchange factor complex, MON1A variant
Organism: Homo sapiens
Complex Portal accession: CPX-8165
Also called: Mon1-Ccz1-C18orf8 complex; MCC complex

Guanyl-nucleotide exchange factor complex required to activate the endosomal GTPase RAB7A/B (P51149/Q96AH8). The complex is recruited to endosomal membranes by phosphatidylinositol 3-phosphate and its activation of RAB7 drives RAB5 (P20339/P61020)-to-RAB7 conversion, endosome maturation and fusion with the vacuolar/lysosomal compartment. RAB7 activation additionally causes NPC1 (O15118)-dependent lysosomal cholesterol export.

Gene Ontology: Mon1-Ccz1 complex (GO:0035658); late endosome (GO:0005770); guanyl-nucleotide exchange factor activity (GO:0005085); GTPase activator activity (GO:0005096)

Components:
CCZ1B (Vacuolar fusion protein CCZ1 homolog B, UniProt P86790)
MON1A (Vacuolar fusion protein MON1 homolog A, UniProt Q86VX9)
RMC1 (Regulator of MON1-CCZ1 complex, UniProt Q96DM3)

Evidence: biological system reconstruction evidence based on paralogy evidence used in manual assertion (ECO:0005546)
References: PMID 33144569